# N-(1H-1,3-Benzodiazol-2-yl)carbamate <=> 2-Aminobenzimidazole + CO2
KEGG reaction R13240

Equation:
N-(1H-1,3-Benzodiazol-2-yl)carbamate <=> 2-Aminobenzimidazole + CO2

Compounds:
- CO2 (C00011, CO2)
- 2-Aminobenzimidazole (C10901, C7H7N3)
- N-(1H-1,3-Benzodiazol-2-yl)carbamate (C22848)

Enzymes:
- carbendazim hydrolysing esterase (EC 3.1.1.122)

Comment:
- spontaneous
- the second step of two-step reaction (see R13238, R13239+R13240)
